Drug group: Sovleplenib
KEGG drug group DG03321

Class:
* Antineoplastic
* DG01918  Tyrosine kinase inhibitor

Members:
* D12953  Sovleplenib (USAN/INN)
* D12954  Sovleplenib acetate (USAN)
